Reaction: 1-hydroxyneurosporene + H2O = 1,1'-dihydroxy-1,1',2,2'-tetrahydroneurosporene
Mass and charge balanced.

The same reaction in each source database:
- MetaCyc: 1,1'-dihydroxy-neurosporene <= 1-hydroxyneurosporene + H2O

Names: carotenoid 1,2-hydratase
EC numbers: 4.2.1.131 (carotenoid 1,2-hydratase)
Source identifiers: MetaCyc RXN-12723
MetaNetX MNXR198662
